Pathway figure: Schematic drawing of the interactions between AB(1‐42) and IGF‐I receptor signaling
Paper: PMC5770784
Candidate Homo sapiens genes, from OCR of the figure and alias matching: IGF1R, GSK3B, BDNF
